CAMK2A
Type: protein
Organism: Homo sapiens
Identifier: Q9UQM7
Protein name: Calcium/calmodulin-dependent protein kinase type II subunit alpha

Curated causal relations that act on it:
- NMDA receptor_2A (complex: GRIN1, GRIN2A) up-regulates the activity of CAMK2A by binding.
  Evidence (PMID 11052931; Homo sapiens, neuron): The most abundant signaling protein in the PSD fraction is Ca2+/calmodulin–dependent protein kinase II (CaMKII), which makes up 1 to 2% of the total protein in the forebrain (21). CaMKII is a target for Ca2+ flowing through the NMDA receptor and is necessary for normal synaptic plasticity in pyramidal neurons. The cytosolic tails of the NR2 subunits of the NMDA receptor bind to CaMKII and thus can serve as docking sites for it in the PSD
- NMDA receptor_2B (complex: GRIN1, GRIN2B) up-regulates the activity of CAMK2A by binding.
  Evidence (PMID 11052931; Homo sapiens, neuron): The most abundant signaling protein in the PSD fraction is Ca2+/calmodulin–dependent protein kinase II (CaMKII), which makes up 1 to 2% of the total protein in the forebrain (21). CaMKII is a target for Ca2+ flowing through the NMDA receptor and is necessary for normal synaptic plasticity in pyramidal neurons. The cytosolic tails of the NR2 subunits of the NMDA receptor bind to CaMKII and thus can serve as docking sites for it in the PSD
- NMDA receptor_2C (complex: GRIN1, GRIN2C) up-regulates the activity of CAMK2A by binding.
  Evidence (PMID 11052931; Homo sapiens, neuron): The most abundant signaling protein in the PSD fraction is Ca2+/calmodulin–dependent protein kinase II (CaMKII), which makes up 1 to 2% of the total protein in the forebrain (21). CaMKII is a target for Ca2+ flowing through the NMDA receptor and is necessary for normal synaptic plasticity in pyramidal neurons. The cytosolic tails of the NR2 subunits of the NMDA receptor bind to CaMKII and thus can serve as docking sites for it in the PSD
- NMDA receptor_2D (complex: GRIN2D, GRIN1) up-regulates the activity of CAMK2A by binding.
  Evidence (PMID 11052931; Homo sapiens, neuron): The most abundant signaling protein in the PSD fraction is Ca2+/calmodulin–dependent protein kinase II (CaMKII), which makes up 1 to 2% of the total protein in the forebrain (21). CaMKII is a target for Ca2+ flowing through the NMDA receptor and is necessary for normal synaptic plasticity in pyramidal neurons. The cytosolic tails of the NR2 subunits of the NMDA receptor bind to CaMKII and thus can serve as docking sites for it in the PSD
- calcium(2+) (small molecule) up-regulates the activity of CAMK2A by chemical activation.
  Evidence (PMID 15621017): It has been reported that Aβ can result in an increase in intracellular Ca2+, which in turn can activates CaMK.
- CAMK2A (Calcium/calmodulin-dependent protein kinase type II subunit alpha) up-regulates CAMK2A by phosphorylation at Thr286 (SCMHRQEtVDCLKKF).
  Evidence (PMID 1849884; Homo sapiens, ovary): Role of threonine-286 as autophosphorylation site for appearance of ca2(+)-independent activity of calmodulin-dependent protein kinase ii alpha subunit
- PPM1F (Protein phosphatase 1F) down-regulates CAMK2A by dephosphorylation at Thr286 (SCMHRQEtVDCLKKF).
  Evidence (PMID 15140879; Homo sapiens, neuron): Ppm1f specifically dephosphorylates the phospho-thr-286 in autophosphorylated camkii substrate and thus deactivates the camkii in vitro.
- CAMK2A (Calcium/calmodulin-dependent protein kinase type II subunit alpha) down-regulates CAMK2A by phosphorylation at Thr306 (LKGAILTtMLATRNF), Thr305 (KLKGAILtTMLATRN), Ser314 (MLATRNFsGGKSGGN).
  Evidence (PMID 1324926; Homo sapiens): After removal of ca2+/calmodulin, the autonomous kinase undergoes a burst of inhibitory autophosphorylation at sites distinct from the autonomy site. Ca(2+)-independent autophosphorylation occurs within the calmodulin binding domain at thr305, thr306, and ser314